Vamp1 (MGI:MGI:1313276)
Organism: Mus musculus
Type: Gene Ontology causal activity model

Other statements:
- Vamp1 (located in mitochondrion) [high throughput direct assay: PMID 18614015]